Ortholog: protein phosphatase 1 regulatory subunit 16A
KEGG ortholog K17458
Symbol: PPP1R16A, MYPT3

[Functional classification]
  KEGG Orthology (KO) > Brite Hierarchies > Protein families: metabolism > Protein phosphatases and associated proteins
  Protein phosphatases and associated proteins > Protein serine/threonine phosphatases > Phosphoprotein phosphatases (PPPs) > Protein phosphatase-1 > PP1-interacting proteins (PIPs)

[Genes in model organisms]
  Homo sapiens (human): PPP1R16A
  Mus musculus (house mouse): Ppp1r16a
  Drosophila melanogaster (fruit fly): MYPT-75D
  Caenorhabditis elegans (nematode): gfi-2
  Rattus norvegicus (rat): Ppp1r16a
  Danio rerio (zebrafish): ppp1r16a

[References]
  Skinner JA and Saltiel AR. Cloning and identification of MYPT3: a prenylatable myosin targetting subunit of protein phosphatase 1. Biochem J 356:257-67 (2001) doi:10.1042/bj3560257
